Text mining of the figure suggests these Homo sapiens genes: TLR9, MYD88, IRAK1, IRAK4, TRAF6, IRF7, TBK1, IRF3, CGAS

Caption: Bacteriophage DNA is proposed to be recognized by two systems, cGAS-STING and TLR9/MyD88. While the latter system works efficiently, leading to activation of IRF7 and NF-κB transcription factor, and subsequent production of INFβ, the cGAS-STING-dependent pathway is blocked at the stage of IRF-3 phosphorylation. This impairment of IRF3 phosphorylation results from a lack of stimulation of this process by TBK1 and IKKε (in cooperation with TANK, TBKBP1, and NAP1) due to ineffective RLRs-MAVS activation in response to a lack of RNA polymerase III-catalyzed transcription of bacteriophage DNA and impaired production of dsRNA, because of the absence of specific AT-rich sequences and/or eukaryotic-like promoters in phage genomes. The scheme was created using BioRender.com (publication license no. BQ26HQ0INZ)
Paper: Bacteriophage DNA induces an interrupted immune response during phage therapy in a chicken model. Magdalena Podlacha, et al. Nat Commun. 2024;15(NA). PMC10937645, F8
Pathway figure: Proposed model of the recognition of bacteriophage DNA by the animal immune system
